# Avridine (USAN)
KEGG drug D03017

Properties:
Formula: C43H90N2O2
Exact mass: 666.7002
Mol weight: 667.19

Efficacy:
Antiviral

Cross-references:
CAS: 35607-20-6
PubChem: 17397173
ChEBI: 188846
LigandBox: D03017
NIKKAJI: J22.163E
